Zocilurtatug (USAN)
KEGG drug D13251

Properties:
* Formula: C6466H9994N1710O2026S44
* Exact mass: 145421.9281
* Mol weight: 145511.72
* Type: Peptide Monoclonal antibody
* Sequence: (Heavy chain) EVQLVQSGAE VKKPGASVKV SCKASGFTFT DYYMHWVRQA PGQSLEWMGL VYPYSGDISY AQKFQGRVTL TVDTSISTAY MELSRLRSDD TAVYYCARQG NYVNNAIDYW GQGTLVTVSS ASTKGPSVFP LAPSSKSTSG GTAALGCLVK DYFPEPVTVS WNSGALTSGV HTFPAVLQSS GLYSLSSVVT VPSSSLGTQT YICNVNHKPS NTKVDKKVEP KSCDKTHTCP PCPAPELLGG PSVFLFPPKP KDTLMISRTP EVTCVVVDVS HEDPEVKFNW YVDGVEVHNA KTKPREEQYN STYRVVSVLT VLHQDWLNGK EYKCKVSNKA LPAPIEKTIS KAKGQPREPQ VYTLPPSRDE LTKNQVSLTC LVKGFYPSDI AVEWESNGQP ENNYKTTPPV LDSDGSFFLY SKLTVDKSRW QQGNVFSCSV MHEALHNHYT QKSLSLSPGK (Light chain) DIQMTQSPSS LSASVGDRVT ITCKASQNVG NIIAWYQQKP GKSPKALIYL ASYRYSGVPS RFSGSGSGTD FTLTISSLQP EDVATYFCQQ YSDSPYTFGQ GTKVEIKRTV AAPSVFIFPP SDEQLKSGTA SVVCLLNNFY PREAKVQWKV DNALQSGNSQ ESVTEQDSKD STYSLSSTLT LSKADYEKHK VYACEVTHQG LSSPVTKSFN RGEC (Disulfide bridge: H22-H96, H147-H203, H223-L214, H229-H'229, H232-H'232, H264-H324, H370-H428, H'22-H'96, H'147-H'203, H'223-L'214, H'264-H'324, H'370-H'428, L23-L88, L134-L194, L'23-L'88, L'134-L'194)

Efficacy:
* Antineoplastic

Targets:
* DLL3

Pathways of the targets:
* Notch signaling pathway (hsa04330)
* Th1 and Th2 cell differentiation (hsa04658)
* Pathways in cancer (hsa05200)

Classification:
* Target-based classification of drugs > Not elsewhere classified > Environmental information processing > Notch signaling > DLL3

Comment:
* Treatment of small-cell lung cancer (SCLC)

Cross-references:
* CAS: 3058592-86-9
* PubChem: 527701154
